MAP3K5 (Homo sapiens): relations recorded in Comparative Toxicogenomics Database
This database curates links between chemicals and genes. Its gene-to-gene pairs are inferred by rule, often only because both genes are linked to the same chemical, so the cited papers may not show a direct effect.

MAP3K5 changes the state of ERN1; MTOR; PARP1 [PMID 10075725]; PTK2 [PMID 10075725, 21815648]; SQSTM1 [PMID 20929985].
MAP3K5 controls expression of BECN1 [PMID 20929985].
MAP3K5 has its expression controlled by ESR2 [PMID 19059307]; NOG [PMID 27188386]; TGFB1 [PMID 30165855].
MAP3K5 has its state changed by AGL [PMID 14505347, 24700805]; AHR [PMID 8738555, 14505347]; AKR1C3 [PMID 21910479, 28939911]; AKR7A2 [PMID 21910479, 28939911]; ALB [PMID 11961005, 28939911]; ALOX5 [PMID 10698703, 28939911]; AOC3 [PMID 16081681, 28939911]; APP [PMID 12192006, 24276282, 28939911]; ATP7A [PMID 28939911, 29058724]; CAT [PMID 7491977, 9825118, 11297530, 11641398, 18930813, 19231354 and 7 more]; CSF2 [PMID 28939911, 37871686]; CYP1A1 [PMID 25061110, 28939911]; CYP1A2 [PMID 25061110, 28939911]; CYP2C9 [PMID 25061110, 28939911]; CYP2D6 [PMID 25061110, 28939911]; CYP2E1 [PMID 25061110, 28939911]; CYP3A4 [PMID 25061110, 28939911]; CYP4A11 [PMID 25061110, 28939911]; DCXR [PMID 28595002, 28939911]; DEK [PMID 14505347, 28558019]; ESR1 [PMID 14505347, 31520823]; FAM66C [PMID 14505347, 34418280]; FGF21 [PMID 14505347, 15902306]; G3BP1 [PMID 14505347, 35945655]; GPX1 [PMID 8824885, 28939911].
MAP3K5 has its state changed by HNF1B [PMID 14505347, 32623698]; HRAS [PMID 14971653, 19703554]; HTN3 [PMID 18975018, 28939911]; IAPP [PMID 23793354, 28939911]; IFNG [PMID 24518246, 28939911]; IGF1 [PMID 14505347, 22843358, 28939911, 29330302]; IL13 [PMID 24518246, 28939911]; IL1B [PMID 10802230, 28939911]; INS [PMID 3511099, 7956951, 8725009, 8895337, 9589670, 11162573 and 22 more]; KCND2 [PMID 14505347, 34418280]; LPL [PMID 14505347, 20628023]; MIR23B [PMID 14505347, 34418280]; NAT2 [PMID 14505347]; NQO1 [PMID 9343371, 15044633, 28939911]; NR0B2 [PMID 14505347, 22062806]; NR1I2 [PMID 14505347, 24204015, 26616219]; NUPR1 [PMID 14505347, 16822955]; PKM [PMID 14505347, 22574221]; PON2 [PMID 14505347, 16185677]; POR [PMID 20561902, 21215309, 25061110, 27558805, 28939911, 29058724]; PPARA [PMID 14505347, 20404010]; PPARG [PMID 14505347, 32623698]; PRDX1 [PMID 28939911]; PRKCD [PMID 25523949, 28939911]; PRNP [PMID 17112476, 28939911].
MAP3K5 has its state changed by RBP4 [PMID 14505347, 31228551]; RETN [PMID 14505347, 14671216]; RNASEL [PMID 14505347, 24651439]; SGK2 [PMID 14505347, 24204015]; SIRT6 [PMID 28939911, 36356655]; SLC2A1 [PMID 14505347, 21265952, 23615963]; SLC45A4 [PMID 28939911, 29058724]; SLC5A1 [PMID 14505347, 23927891]; SNCA [PMID 28939911]; SOD1 [PMID 8824885, 28939911]; SOD2 [PMID 10464329, 11297530, 12538496, 16162655, 16910777, 18930813 and 5 more]; TNF [PMID 7534305, 7956951, 8974401, 9374527, 9564042, 9774977 and 7 more]; TXNIP [PMID 18270325]; VEGFA [PMID 28939911, 31162603]; YWHAZ [PMID 14505347, 35945655].
MAP3K5 is affected by (S)-naringenin [PMID 27838343]; 17beta-estradiol [PMID 19619570, 30165855]; 18alpha-glycyrrhetinic acid [PMID 29444456]; 2,3,7,8-tetrachlorodibenzodioxine [PMID 19619570, 22574217]; 3-methyladenine [PMID 20929985]; 4-phenylbutyric acid [PMID 29444456]; Copper [PMID 20971185, 30911355]; Dithiothreitol [PMID 18922898]; Glucose [PMID 14505347, 16731828, 26660634]; L-BMAA [PMID 27748814]; L-ascorbic acid [PMID 20206247]; L-dopa [PMID 21815648]; Lactic Acid [PMID 30851411]; N-acetyl-L-cysteine [PMID 18703135, 20083342, 22784044, 33039870]; N-acetylsphingosine [PMID 18270325]; N-methyl-4-phenylpyridinium [PMID 20946892, 25234470, 28939911, 34732784]; Nor-9-carboxy-delta9-THC [PMID 30521419]; PP2 [PMID 20181660]; Resveratrol [PMID 15217905, 23557933]; S-(1,2-dichlorovinyl)-L-cysteine [PMID 35811015]; Selenium [PMID 19244175]; Trolox [PMID 20206247]; Vitamin E [PMID 19244175]; aflatoxin B1 [PMID 20106945, 27153756]; all-trans-retinoic acid [PMID 21934132, 23724009].
MAP3K5 is affected by andrographolide [PMID 24814888]; aristolochic acid A [PMID 33212167]; belinostat [PMID 27188386]; benzene [PMID 33064461]; benzo[a]pyrene [PMID 19770486, 20064835]; benzo[a]pyrene diol epoxide I [PMID 19150397]; bisphenol A [PMID 33039870]; cadmium dichloride [PMID 16337887, 18021293, 18703135, 29444456]; cadmium sulfide [PMID 27866839]; calcitriol [PMID 10843682]; camptothecin [PMID 17374387]; cannabidiol [PMID 30096889]; ceramide [PMID 18270325]; chelator [PMID 30911355]; chenodeoxycholic acid [PMID 33819548]; chromium molecular entity [PMID 19406221]; chromium(6+) [PMID 19703554]; cisplatin [PMID 19561079, 27392435]; crocidolite asbestos [PMID 17331233]; daunorubicin [PMID 17374387]; deoxycholic acid [PMID 33819548]; deoxynivalenol [PMID 20181660]; desferrioxamine B [PMID 20206247]; dorsomorphin [PMID 27188386]; doxorubicin [PMID 29803840].
MAP3K5 is affected by efavirenz [PMID 21958719]; entinostat [PMID 26272509, 27188386]; ethyl methanesulfonate [PMID 23649840]; etoposide [PMID 17374387]; formaldehyde [PMID 23416264]; geldanamycin [PMID 26705709]; glycochenodeoxycholic acid [PMID 33819548]; glycocholic acid [PMID 33819548]; glycodeoxycholic acid [PMID 33819548]; hydrogen peroxide [PMID 28939911]; irinotecan [PMID 15956246]; lipopolysaccharide [PMID 35811015]; mercury dibromide [PMID 27188386]; mercury dichloride [PMID 16337887]; methyl methanesulfonate [PMID 23649840]; nickel subsulfide [PMID 20112989]; nickel sulfate [PMID 22714537]; obeticholic acid [PMID 27939613]; ozone [PMID 35430440]; paracetamol [PMID 21420995, 29067470, 33387578, 33819548]; paraquat [PMID 19735704, 20929985]; phenylmercury acetate [PMID 26272509, 27188386]; platycodin D [PMID 22784044]; potassium chromate [PMID 22714537]; protein kinase inhibitor [PMID 28003376].
MAP3K5 is affected by quercetin [PMID 20083342]; raloxifene hydrochloride [PMID 19059307]; salubrinal [PMID 19735704, 20929985]; sevoflurane [PMID 18349187]; silver molecular entity [PMID 29703973]; sodium arsenite [PMID 16337887, 22714537, 34032870]; surfactin peptide [PMID 34850538]; tamoxifen [PMID 19059307]; tartrazine [PMID 33819548]; temozolomide [PMID 31758290]; teprenone [PMID 34732784]; tert-butyl hydroperoxide [PMID 15336504]; tributylstannane [PMID 24038145]; trichostatin A [PMID 24935251]; troglitazone [PMID 17975114]; tunicamycin [PMID 19735704]; valproic acid [PMID 17292431, 23179753, 24383497, 25979313, 26272509, 27188386 and 2 more].
MAP3K5 is in a complex with DAXX; MAP2K7; TXN.